Reaction catalysed:
- cis-aconitate + H(+) = itaconate + CO2
Rhea reactions: cis-aconitate + H(+) = itaconate + CO2 (RHEA:15253)

Swiss-Prot proteins (4 in 4 organisms):
- Aspergillus terreus: cad1 (B3IUN8)
- Aspergillus terreus (strain NIH 2624 / FGSC A1156): cad1 (Q0C8L3)
- Homo sapiens (Human): ACOD1 (A6NK06)
- Mus musculus (Mouse): Acod1 (P54987)

This is EC 4.1.1.6, cis-aconitate decarboxylase.
Other names: CAD; cis-aconitate carboxy-lyase; cis-aconitic decarboxylase
Class: Lyases (EC 4.-.-.-) > Carbon-carbon lyases (EC 4.1.-.-) > Carboxy-lyases (EC 4.1.1.-)
Comments:
- The enzyme has been characterized from the fungus Aspergillus terreus and from human macrophages. cf. EC 4.1.1.113.
